Uncharacterized protein YbaV (ybaV, b0442, UniProt P0AAR8)

Organism: Escherichia coli K-12 MG1655
General function: DNA repair

Gene Ontology
Function: DNA binding; DNA repair